A pathway curated in 25 organisms.

Members:
- Cytochrome P450 1A2 (EC 1.14.14.1, 4.2.1.152), 13 proteins: an organic molecule + reduced [NADPH--hemoprotein reductase] + O2 = an alcohol + oxidized [NADPH--hemoprotein reductase] + H2O + H(+); 17beta-estradiol + reduced [NADPH--hemoprotein reductase] + O2 = 2-hydroxy-17beta-estradiol + oxidized [NADPH--hemoprotein reductase] + H2O + H(+); 17beta-estradiol + reduced [NADPH--hemoprotein reductase] + O2 = 4-hydroxy-17beta-estradiol + oxidized [NADPH--hemoprotein reductase] + H2O + H(+); estrone + reduced [NADPH--hemoprotein reductase] + O2 = 2-hydroxyestrone + oxidized [NADPH--hemoprotein reductase] + H2O + H(+); estrone + reduced [NADPH--hemoprotein reductase] + O2 = 4-hydroxyestrone + oxidized [NADPH--hemoprotein reductase] + H2O + H(+); cholesterol + reduced [NADPH--hemoprotein reductase] + O2 = 25-hydroxycholesterol + oxidized [NADPH--hemoprotein reductase] + H2O + H(+); all-trans-retinol + reduced [NADPH--hemoprotein reductase] + O2 = all-trans-retinal + oxidized [NADPH--hemoprotein reductase] + 2 H2O + H(+); all-trans-retinal + reduced [NADPH--hemoprotein reductase] + O2 = all-trans-retinoate + oxidized [NADPH--hemoprotein reductase] + H2O + 2 H(+); (5Z,8Z,11Z,14Z)-eicosatetraenoate + reduced [NADPH--hemoprotein reductase] + O2 = (14R,15S)-epoxy-(5Z,8Z,11Z)-eicosatrienoate + oxidized [NADPH--hemoprotein reductase] + H2O + H(+); (5Z,8Z,11Z,14Z)-eicosatetraenoate + reduced [NADPH--hemoprotein reductase] + O2 = (14S,15R)-epoxy-(5Z,8Z,11Z)-eicosatrienoate + oxidized [NADPH--hemoprotein reductase] + H2O + H(+); (5Z,8Z,11Z,14Z,17Z)-eicosapentaenoate + reduced [NADPH--hemoprotein reductase] + O2 = (17R,18S)-epoxy-(5Z,8Z,11Z,14Z)-eicosatetraenoate + oxidized [NADPH--hemoprotein reductase] + H2O + H(+); (4Z,7Z,10Z,13Z,16Z,19Z)-docosahexaenoate + reduced [NADPH--hemoprotein reductase] + O2 = (19R,20S)-epoxy-(4Z,7Z,10Z,13Z,16Z)-docosapentaenoate + oxidized [NADPH--hemoprotein reductase] + H2O + H(+); (5S)-hydroperoxy-(6E,8Z,11Z,14Z)-eicosatetraenoate = 5-oxo-(6E,8Z,11Z,14Z)-eicosatetraenoate + H2O; (12S)-hydroperoxy-(5Z,8Z,10E,14Z)-eicosatetraenoate = 12-oxo-(5Z,8Z,10E,14Z)-eicosatetraenoate + H2O; (15S)-hydroperoxy-(5Z,8Z,11Z,13E)-eicosatetraenoate = 15-oxo-(5Z,8Z,11Z,13E)-eicosatetraenoate + H2O; (13S)-hydroperoxy-(9Z,11E)-octadecadienoate = 13-oxo-(9Z,11E)-octadecadienoate + H2O; (5Z,8Z,11Z,14Z)-eicosatetraenoate + reduced [NADPH--hemoprotein reductase] + O2 = 13-hydroxy-(5Z,8Z,11Z,14Z)-eicosatetraenoate + oxidized [NADPH--hemoprotein reductase] + H2O + H(+); (5Z,8Z,11Z,14Z)-eicosatetraenoate + reduced [NADPH--hemoprotein reductase] + O2 = 19-hydroxy-(5Z,8Z,11Z,14Z)-eicosatetraenoate + oxidized [NADPH--hemoprotein reductase] + H2O + H(+); (9Z,12Z)-octadecadienoate + reduced [NADPH--hemoprotein reductase] + O2 = 11-hydroxy-(9Z,12Z)-octadecadienoate + oxidized [NADPH--hemoprotein reductase] + H2O + H(+)
- Cytochrome P450 1A1 (EC 1.14.14.1, 4.2.1.152), 12 proteins: an organic molecule + reduced [NADPH--hemoprotein reductase] + O2 = an alcohol + oxidized [NADPH--hemoprotein reductase] + H2O + H(+); estrone + reduced [NADPH--hemoprotein reductase] + O2 = 2-hydroxyestrone + oxidized [NADPH--hemoprotein reductase] + H2O + H(+); estrone + reduced [NADPH--hemoprotein reductase] + O2 = 4-hydroxyestrone + oxidized [NADPH--hemoprotein reductase] + H2O + H(+); estrone + reduced [NADPH--hemoprotein reductase] + O2 = 6alpha-hydroxyestrone + oxidized [NADPH--hemoprotein reductase] + H2O + H(+); estrone + reduced [NADPH--hemoprotein reductase] + O2 = 15alpha-hydroxyestrone + oxidized [NADPH--hemoprotein reductase] + H2O + H(+); estrone + reduced [NADPH--hemoprotein reductase] + O2 = 16alpha-hydroxyestrone + oxidized [NADPH--hemoprotein reductase] + H2O + H(+); 17beta-estradiol + reduced [NADPH--hemoprotein reductase] + O2 = 2-hydroxy-17beta-estradiol + oxidized [NADPH--hemoprotein reductase] + H2O + H(+); 17beta-estradiol + reduced [NADPH--hemoprotein reductase] + O2 = 4-hydroxy-17beta-estradiol + oxidized [NADPH--hemoprotein reductase] + H2O + H(+); 17beta-estradiol + reduced [NADPH--hemoprotein reductase] + O2 = 6alpha-hydroxy-17beta-estradiol + oxidized [NADPH--hemoprotein reductase] + H2O + H(+); 17beta-estradiol + reduced [NADPH--hemoprotein reductase] + O2 = 7alpha-hydroxy-17beta-estradiol + oxidized [NADPH--hemoprotein reductase] + H2O + H(+); 17beta-estradiol + reduced [NADPH--hemoprotein reductase] + O2 = 15alpha-hydroxy-17beta-estradiol + oxidized [NADPH--hemoprotein reductase] + H2O + H(+); (5Z,8Z,11Z)-eicosatrienoate + reduced [NADPH--hemoprotein reductase] + O2 = 19-hydroxy-(5Z,8Z,11Z)-eicosatrienoate + oxidized [NADPH--hemoprotein reductase] + H2O + H(+); (5Z,8Z,11Z,14Z)-eicosatetraenoate + reduced [NADPH--hemoprotein reductase] + O2 = 16-hydroxy-(5Z,8Z,11Z,14Z)-eicosatetraenoate + oxidized [NADPH--hemoprotein reductase] + H2O + H(+); (5Z,8Z,11Z,14Z)-eicosatetraenoate + reduced [NADPH--hemoprotein reductase] + O2 = 17-hydroxy-(5Z,8Z,11Z,14Z)-eicosatetraenoate + oxidized [NADPH--hemoprotein reductase] + H2O + H(+); (5Z,8Z,11Z,14Z)-eicosatetraenoate + reduced [NADPH--hemoprotein reductase] + O2 = 18-hydroxy-(5Z,8Z,11Z,14Z)-eicosatetraenoate + oxidized [NADPH--hemoprotein reductase] + H2O + H(+); (5Z,8Z,11Z,14Z)-eicosatetraenoate + reduced [NADPH--hemoprotein reductase] + O2 = 19-hydroxy-(5Z,8Z,11Z,14Z)-eicosatetraenoate + oxidized [NADPH--hemoprotein reductase] + H2O + H(+); (5Z,8Z,11Z,14Z,17Z)-eicosapentaenoate + reduced [NADPH--hemoprotein reductase] + O2 = 19-hydroxy-(5Z,8Z,11Z,14Z,17Z)-eicosapentaenoate + oxidized [NADPH--hemoprotein reductase] + H2O + H(+); (5Z,8Z,11Z,14Z)-eicosatetraenoate + reduced [NADPH--hemoprotein reductase] + O2 = (8R,9S)-epoxy-(5Z,11Z,14Z)-eicosatrienoate + oxidized [NADPH--hemoprotein reductase] + H2O + H(+); (5Z,8Z,11Z,14Z)-eicosatetraenoate + reduced [NADPH--hemoprotein reductase] + O2 = (11R,12S)-epoxy-(5Z,8Z,14Z)-eicosatrienoate + oxidized [NADPH--hemoprotein reductase] + H2O + H(+); (5Z,8Z,11Z,14Z)-eicosatetraenoate + reduced [NADPH--hemoprotein reductase] + O2 = (14S,15R)-epoxy-(5Z,8Z,11Z)-eicosatrienoate + oxidized [NADPH--hemoprotein reductase] + H2O + H(+); (5Z,8Z,11Z,14Z)-eicosatetraenoate + reduced [NADPH--hemoprotein reductase] + O2 = (14R,15S)-epoxy-(5Z,8Z,11Z)-eicosatrienoate + oxidized [NADPH--hemoprotein reductase] + H2O + H(+); (5Z,8Z,11Z,14Z,17Z)-eicosapentaenoate + reduced [NADPH--hemoprotein reductase] + O2 = (17R,18S)-epoxy-(5Z,8Z,11Z,14Z)-eicosatetraenoate + oxidized [NADPH--hemoprotein reductase] + H2O + H(+); (4Z,7Z,10Z,13Z,16Z,19Z)-docosahexaenoate + reduced [NADPH--hemoprotein reductase] + O2 = (19S,20R)-epoxy-(4Z,7Z,10Z,13Z,16Z)-docosapentaenoate + oxidized [NADPH--hemoprotein reductase] + H2O + H(+); (4Z,7Z,10Z,13Z,16Z,19Z)-docosahexaenoate + reduced [NADPH--hemoprotein reductase] + O2 = (19R,20S)-epoxy-(4Z,7Z,10Z,13Z,16Z)-docosapentaenoate + oxidized [NADPH--hemoprotein reductase] + H2O + H(+); all-trans-retinol + reduced [NADPH--hemoprotein reductase] + O2 = all-trans-retinal + oxidized [NADPH--hemoprotein reductase] + 2 H2O + H(+); all-trans-retinal + reduced [NADPH--hemoprotein reductase] + O2 = all-trans-retinoate + oxidized [NADPH--hemoprotein reductase] + H2O + 2 H(+); (13S)-hydroperoxy-(9Z,11E)-octadecadienoate = 13-oxo-(9Z,11E)-octadecadienoate + H2O; (12S)-hydroperoxy-(5Z,8Z,10E,14Z)-eicosatetraenoate = 12-oxo-(5Z,8Z,10E,14Z)-eicosatetraenoate + H2O; (15S)-hydroperoxy-(5Z,8Z,11Z,13E)-eicosatetraenoate = 15-oxo-(5Z,8Z,11Z,13E)-eicosatetraenoate + H2O; (5S)-hydroperoxy-(6E,8Z,11Z,14Z)-eicosatetraenoate = 5-oxo-(6E,8Z,11Z,14Z)-eicosatetraenoate + H2O
- Aldehyde dehydrogenase 1A1 (EC 1.2.1.19, 1.2.1.28, 1.2.1.3, 1.2.1.36), 10 proteins: an aldehyde + NAD(+) + H2O = a carboxylate + NADH + 2 H(+); all-trans-retinal + NAD(+) + H2O = all-trans-retinoate + NADH + 2 H(+); 9-cis-retinal + NAD(+) + H2O = 9-cis-retinoate + NADH + 2 H(+); 11-cis-retinal + NAD(+) + H2O = 11-cis-retinoate + NADH + 2 H(+); 13-cis-retinal + NAD(+) + H2O = 13-cis-retinoate + NADH + 2 H(+); 3-deoxyglucosone + NAD(+) + H2O = 2-dehydro-3-deoxy-D-gluconate + NADH + 2 H(+); (E)-4-hydroxynon-2-enal + NAD(+) + H2O = (E)-4-hydroxynon-2-enoate + NADH + 2 H(+); malonaldehyde + NAD(+) + H2O = 3-oxopropanoate + NADH + 2 H(+); hexanal + NAD(+) + H2O = hexanoate + NADH + 2 H(+); propanal + NAD(+) + H2O = propanoate + NADH + 2 H(+); acetaldehyde + NAD(+) + H2O = acetate + NADH + 2 H(+); benzaldehyde + NAD(+) + H2O = benzoate + NADH + 2 H(+); 4-aminobutanal + NAD(+) + H2O = 4-aminobutanoate + NADH + 2 H(+); D-glyceraldehyde + NAD(+) + H2O = (R)-glycerate + NADH + 2 H(+); acrolein + NAD(+) + H2O = acrylate + NADH + 2 H(+); butanal + NAD(+) + H2O = butanoate + NADH + 2 H(+); pentanal + NAD(+) + H2O = pentanoate + NADH + 2 H(+); heptanal + NAD(+) + H2O = heptanoate + NADH + 2 H(+); octanal + NAD(+) + H2O = octanoate + NADH + 2 H(+); nonanal + NAD(+) + H2O = nonanoate + NADH + 2 H(+); decanal + NAD(+) + H2O = decanoate + NADH + 2 H(+); undecanal + NAD(+) + H2O = undecanoate + NADH + 2 H(+); dodecanoate + NADH + 2 H(+) = dodecanal + NAD(+) + H2O; tridecanal + NAD(+) + H2O = tridecanoate + NADH + 2 H(+); (Z)-hept-4-enal + NAD(+) + H2O = (Z)-hept-4-enoate + NADH + 2 H(+); (E)-non-2-enal + NAD(+) + H2O = (E)-non-2-enoate + NADH + 2 H(+); (E)-cinnamaldehyde + NAD(+) + H2O = (E)-cinnamate + NADH + 2 H(+); 3-phenylpropanal + NAD(+) + H2O = 3-phenylpropanoate + NADH + 2 H(+)
- Retinal dehydrogenase 2 (EC 1.2.1.36), 5 proteins: retinal + NAD(+) + H2O = retinoate + NADH + 2 H(+); all-trans-retinal + NAD(+) + H2O = all-trans-retinoate + NADH + 2 H(+); all-trans-13,14-dihydroretinal + NAD(+) + H2O = all-trans-13,14-dihydroretinoate + NADH + 2 H(+)
- Retinol dehydrogenase 10 (EC 1.1.1.300), 5 proteins: all-trans-retinol + NADP(+) = all-trans-retinal + NADPH + H(+)
- Beta,beta-carotene 15,15'-dioxygenase (EC 1.13.11.63), 4 proteins: all-trans-beta-carotene + O2 = 2 all-trans-retinal
- Lecithin retinol acyltransferase (EC 2.3.1.135), 4 proteins: all-trans-retinol--[retinol-binding protein] + a 1,2-diacyl-sn-glycero-3-phosphocholine = apo--[retinol-binding protein] + an all-trans-retinyl ester + a 2-acyl-sn-glycero-3-phosphocholine; all-trans-retinol + 1,2-dihexadecanoyl-sn-glycero-3-phosphocholine = all-trans-retinyl hexadecanoate + 2-hexadecanoyl-sn-glycero-3-phosphocholine; 1,2-diheptanoyl-sn-glycero-3-phosphocholine + all-trans-retinol--[retinol-binding protein] = all-trans-retinyl heptanoate + 2-heptanoyl-sn-glycero-3-phosphocholine + apo--[retinol-binding protein]; 1,2-dioctanoyl-sn-glycero-3-phosphocholine + all-trans-retinol--[retinol-binding protein] = 2-octanoyl-sn-glycero-3-phosphocholine + all-trans-retinyl octanoate + apo--[retinol-binding protein]; all-trans-retinol--[retinol-binding protein] + 1,2-dihexadecanoyl-sn-glycero-3-phosphocholine = apo--[retinol-binding protein] + all-trans-retinyl hexadecanoate + 2-hexadecanoyl-sn-glycero-3-phosphocholine; 1,2-didodecanoyl-sn-glycero-3-phosphocholine + all-trans-retinol--[retinol-binding protein] = 2-dodecanoyl-sn-glycero-3-phosphocholine + all-trans-retinyl dodecanoate + apo--[retinol-binding protein]
- Cytochrome P450 2D6 (EC 1.14.14.-), 3 proteins: (5Z,8Z,11Z,14Z)-eicosatetraenoate + reduced [NADPH--hemoprotein reductase] + O2 = (8R,9S)-epoxy-(5Z,11Z,14Z)-eicosatrienoate + oxidized [NADPH--hemoprotein reductase] + H2O + H(+); (5Z,8Z,11Z,14Z)-eicosatetraenoate + reduced [NADPH--hemoprotein reductase] + O2 = (11R,12S)-epoxy-(5Z,8Z,14Z)-eicosatrienoate + oxidized [NADPH--hemoprotein reductase] + H2O + H(+); (5Z,8Z,11Z,14Z)-eicosatetraenoate + reduced [NADPH--hemoprotein reductase] + O2 = (14S,15R)-epoxy-(5Z,8Z,11Z)-eicosatrienoate + oxidized [NADPH--hemoprotein reductase] + H2O + H(+); N-(5Z,8Z,11Z,14Z-eicosatetraenoyl)-ethanolamine + reduced [NADPH--hemoprotein reductase] + O2 = N-(8,9-epoxy-5Z,11Z,14Z-eicosatrienoyl)-ethanolamine + oxidized [NADPH--hemoprotein reductase] + H2O + H(+); N-(5Z,8Z,11Z,14Z-eicosatetraenoyl)-ethanolamine + reduced [NADPH--hemoprotein reductase] + O2 = N-(11,12-epoxy-5Z,8Z,14Z-eicosatrienoyl)-ethanolamine + oxidized [NADPH--hemoprotein reductase] + H2O + H(+); N-(5Z,8Z,11Z,14Z-eicosatetraenoyl)-ethanolamine + reduced [NADPH--hemoprotein reductase] + O2 = N-(14,15-epoxy-5Z,8Z,11Z-eicosatrienoyl)-ethanolamine + oxidized [NADPH--hemoprotein reductase] + H2O + H(+); N-(5Z,8Z,11Z,14Z-eicosatetraenoyl)-ethanolamine + reduced [NADPH--hemoprotein reductase] + O2 = N-(20-hydroxy-5Z,8Z,11Z,14Z-eicosatetraenoyl)-ethanolamine + oxidized [NADPH--hemoprotein reductase] + H2O + H(+); (5Z,8Z,11Z,14Z,17Z)-eicosapentaenoate + reduced [NADPH--hemoprotein reductase] + O2 = (17S,18R)-epoxy-(5Z,8Z,11Z,14Z)-eicosatetraenoate + oxidized [NADPH--hemoprotein reductase] + H2O + H(+); (4Z,7Z,10Z,13Z,16Z,19Z)-docosahexaenoate + reduced [NADPH--hemoprotein reductase] + O2 = (19R,20S)-epoxy-(4Z,7Z,10Z,13Z,16Z)-docosapentaenoate + oxidized [NADPH--hemoprotein reductase] + H2O + H(+); (4Z,7Z,10Z,13Z,16Z,19Z)-docosahexaenoate + reduced [NADPH--hemoprotein reductase] + O2 = (19S,20R)-epoxy-(4Z,7Z,10Z,13Z,16Z)-docosapentaenoate + oxidized [NADPH--hemoprotein reductase] + H2O + H(+); cholesterol + reduced [NADPH--hemoprotein reductase] + O2 = 25-hydroxycholesterol + oxidized [NADPH--hemoprotein reductase] + H2O + H(+); all-trans-retinol + reduced [NADPH--hemoprotein reductase] + O2 = all-trans-retinal + oxidized [NADPH--hemoprotein reductase] + 2 H2O + H(+)
- Retinol dehydrogenase 12 (EC 1.1.1.300), 3 proteins: all-trans-retinol + NADP(+) = all-trans-retinal + NADPH + H(+); 11-cis-retinol + NADP(+) = 11-cis-retinal + NADPH + H(+); 9-cis-retinol + NADP(+) = 9-cis-retinal + NADPH + H(+); a 4-hydroxynonen-1-ol + NADP(+) = a 4-hydroxynonenal + NADPH + H(+); (E)-non-2-en-1-ol + NADP(+) = (E)-non-2-enal + NADPH + H(+); (Z)-non-6-en-1-ol + NADP(+) = (Z)-non-6-enal + NADPH + H(+); nonan-1-ol + NADP(+) = nonanal + NADPH + H(+)
- Retinol dehydrogenase 5 (EC 1.1.1.209, 1.1.1.315, 1.1.1.53), 3 proteins: 11-cis-retinol + NAD(+) = 11-cis-retinal + NADH + H(+); 9-cis-retinol + NAD(+) = 9-cis-retinal + NADH + H(+); 13-cis-retinol + NAD(+) = 13-cis-retinal + NADH + H(+); androsterone + NAD(+) = 5alpha-androstan-3,17-dione + NADH + H(+); 5alpha-androstane-3alpha,17beta-diol + NAD(+) = 17beta-hydroxy-5alpha-androstan-3-one + NADH + H(+)
- Retinaldehyde dehydrogenase 3 (EC 1.2.1.36), 3 proteins: all-trans-retinal + NAD(+) + H2O = all-trans-retinoate + NADH + 2 H(+); retinal + NAD(+) + H2O = retinoate + NADH + 2 H(+); all-trans-13,14-dihydroretinal + NAD(+) + H2O = all-trans-13,14-dihydroretinoate + NADH + 2 H(+)
- Cytochrome P450 1B1 (EC 1.14.14.1, 4.2.1.152), 3 proteins: an organic molecule + reduced [NADPH--hemoprotein reductase] + O2 = an alcohol + oxidized [NADPH--hemoprotein reductase] + H2O + H(+); 17beta-estradiol + reduced [NADPH--hemoprotein reductase] + O2 = 2-hydroxy-17beta-estradiol + oxidized [NADPH--hemoprotein reductase] + H2O + H(+); 17beta-estradiol + reduced [NADPH--hemoprotein reductase] + O2 = 4-hydroxy-17beta-estradiol + oxidized [NADPH--hemoprotein reductase] + H2O + H(+); estrone + reduced [NADPH--hemoprotein reductase] + O2 = 2-hydroxyestrone + oxidized [NADPH--hemoprotein reductase] + H2O + H(+); estrone + reduced [NADPH--hemoprotein reductase] + O2 = 4-hydroxyestrone + oxidized [NADPH--hemoprotein reductase] + H2O + H(+); testosterone + reduced [NADPH--hemoprotein reductase] + O2 = 6beta,17beta-dihydroxyandrost-4-en-3-one + oxidized [NADPH--hemoprotein reductase] + H2O + H(+); progesterone + reduced [NADPH--hemoprotein reductase] + O2 = 6beta-hydroxyprogesterone + oxidized [NADPH--hemoprotein reductase] + H2O + H(+); progesterone + reduced [NADPH--hemoprotein reductase] + O2 = 16alpha-hydroxyprogesterone + oxidized [NADPH--hemoprotein reductase] + H2O + H(+); all-trans-retinol + reduced [NADPH--hemoprotein reductase] + O2 = all-trans-retinal + oxidized [NADPH--hemoprotein reductase] + 2 H2O + H(+); all-trans-retinal + reduced [NADPH--hemoprotein reductase] + O2 = all-trans-retinoate + oxidized [NADPH--hemoprotein reductase] + H2O + 2 H(+); (5Z,8Z,11Z,14Z)-eicosatetraenoate + reduced [NADPH--hemoprotein reductase] + O2 = (8R,9S)-epoxy-(5Z,11Z,14Z)-eicosatrienoate + oxidized [NADPH--hemoprotein reductase] + H2O + H(+); (5Z,8Z,11Z,14Z)-eicosatetraenoate + reduced [NADPH--hemoprotein reductase] + O2 = (11R,12S)-epoxy-(5Z,8Z,14Z)-eicosatrienoate + oxidized [NADPH--hemoprotein reductase] + H2O + H(+); (5Z,8Z,11Z,14Z)-eicosatetraenoate + reduced [NADPH--hemoprotein reductase] + O2 = (11S,12R)-epoxy-(5Z,8Z,14Z)-eicosatrienoate + oxidized [NADPH--hemoprotein reductase] + H2O + H(+); (5Z,8Z,11Z,14Z)-eicosatetraenoate + reduced [NADPH--hemoprotein reductase] + O2 = (14R,15S)-epoxy-(5Z,8Z,11Z)-eicosatrienoate + oxidized [NADPH--hemoprotein reductase] + H2O + H(+); (5S)-hydroperoxy-(6E,8Z,11Z,14Z)-eicosatetraenoate = 5-oxo-(6E,8Z,11Z,14Z)-eicosatetraenoate + H2O; (12S)-hydroperoxy-(5Z,8Z,10E,14Z)-eicosatetraenoate = 12-oxo-(5Z,8Z,10E,14Z)-eicosatetraenoate + H2O; (13S)-hydroperoxy-(9Z,11E)-octadecadienoate = 13-oxo-(9Z,11E)-octadecadienoate + H2O; (15S)-hydroperoxy-(5Z,8Z,11Z,13E)-eicosatetraenoate = 15-oxo-(5Z,8Z,11Z,13E)-eicosatetraenoate + H2O
- Retinol dehydrogenase 16 (EC 1.1.1.105, 1.1.1.209, 1.1.1.315, 1.1.1.53), 3 proteins: all-trans-retinol--[retinol-binding protein] + NAD(+) = all-trans-retinal--[retinol-binding protein] + NADH + H(+); all-trans-retinol + NAD(+) = all-trans-retinal + NADH + H(+); 13-cis-retinol + NAD(+) = 13-cis-retinal + NADH + H(+); 11-cis-retinol + NAD(+) = 11-cis-retinal + NADH + H(+); 9-cis-retinol + NAD(+) = 9-cis-retinal + NADH + H(+); 5alpha-androstane-3alpha,17beta-diol + NAD(+) = 17beta-hydroxy-5alpha-androstan-3-one + NADH + H(+); androsterone + NAD(+) = 5alpha-androstan-3,17-dione + NADH + H(+)
- Retinol dehydrogenase 13 (EC 1.1.1.300), 2 proteins: all-trans-retinol + NADP(+) = all-trans-retinal + NADPH + H(+)
- Epidermal retinol dehydrogenase 2 (EC 1.1.1.105), 2 proteins: all-trans-retinol--[retinol-binding protein] + NAD(+) = all-trans-retinal--[retinol-binding protein] + NADH + H(+)
- Retinol dehydrogenase 7 (EC 1.1.1.105), 2 proteins: all-trans-retinol--[retinol-binding protein] + NAD(+) = all-trans-retinal--[retinol-binding protein] + NADH + H(+)
- Retinol dehydrogenase 10-A (EC 1.1.1.300), 2 proteins: all-trans-retinol + NADP(+) = all-trans-retinal + NADPH + H(+)
- Retinol dehydrogenase 10-B (EC 1.1.1.300), 2 proteins: all-trans-retinol + NADP(+) = all-trans-retinal + NADPH + H(+)
- Retinol dehydrogenase 11 (EC 1.1.1.300), 2 proteins: all-trans-retinol + NADP(+) = all-trans-retinal + NADPH + H(+); 11-cis-retinol + NADP(+) = 11-cis-retinal + NADPH + H(+); 9-cis-retinol + NADP(+) = 9-cis-retinal + NADPH + H(+); 13-cis-retinol + NADP(+) = 13-cis-retinal + NADPH + H(+)
- Retinol dehydrogenase 14 (EC 1.1.1.300), 2 proteins: all-trans-retinol + NADP(+) = all-trans-retinal + NADPH + H(+); 9-cis-retinol + NADP(+) = 9-cis-retinal + NADPH + H(+); 11-cis-retinol + NADP(+) = 11-cis-retinal + NADPH + H(+)
- Aldo-keto reductase family 1 member B10 (EC 1.1.1.300, 1.1.1.54), 1 protein: all-trans-retinol + NADP(+) = all-trans-retinal + NADPH + H(+); 9-cis-retinol + NADP(+) = 9-cis-retinal + NADPH + H(+); 13-cis-retinol + NADP(+) = 13-cis-retinal + NADPH + H(+); allyl alcohol + NADP(+) = acrolein + NADPH + H(+); (E)-4-hydroxynon-2-en-1-ol + NADP(+) = (E)-4-hydroxynon-2-enal + NADPH + H(+); a 4-hydroxynonen-1-ol + NADP(+) = a 4-hydroxynonenal + NADPH + H(+); prenol + NADP(+) = 3-methyl-2-butenal + NADPH + H(+); (E)-hex-2-en-1-ol + NADP(+) = (E)-hex-2-enal + NADPH + H(+); (E,E)-2,4-hexadien-1-ol + NADP(+) = (E,E)-2,4-hexadienal + NADPH + H(+); (E)-4-oxonon-2-en-1-ol + NADP(+) = (E)-4-oxonon-2-enal + NADPH + H(+); 4-methylpentan-1-ol + NADP(+) = 4-methylpentanal + NADPH + H(+); butan-1-ol + NADP(+) = butanal + NADPH + H(+); pentan-1-ol + NADP(+) = pentanal + NADPH + H(+); hexan-1-ol + NADP(+) = hexanal + NADPH + H(+); heptan-1-ol + NADP(+) = heptanal + NADPH + H(+); octan-1-ol + NADP(+) = octanal + NADPH + H(+); nonan-1-ol + NADP(+) = nonanal + NADPH + H(+); decan-1-ol + NADP(+) = decanal + NADPH + H(+); undecan-1-ol + NADP(+) = undecanal + NADPH + H(+); dodecan-1-ol + NADP(+) = dodecanal + NADPH + H(+); (Z)-hept-4-en-1-ol + NADP(+) = (Z)-hept-4-enal + NADPH + H(+); (E)-non-2-en-1-ol + NADP(+) = (E)-non-2-enal + NADPH + H(+); benzyl alcohol + NADP(+) = benzaldehyde + NADPH + H(+); (E)-cinnamyl alcohol + NADP(+) = (E)-cinnamaldehyde + NADPH + H(+); 3-phenylpropanol + NADP(+) = 3-phenylpropanal + NADPH + H(+); 3-hydroxy-4-methoxybenzyl alcohol + NADP(+) = isovanillin + NADPH + H(+); 2-phenylacetaldehyde + NADPH + H(+) = 2-phenylethanol + NADP(+); vanillin + NADPH + H(+) = 4-hydroxy-3-methoxy-benzenemethanol + NADP(+)
- Cytochrome P450 2C18 (EC 1.14.14.1), 1 protein: an organic molecule + reduced [NADPH--hemoprotein reductase] + O2 = an alcohol + oxidized [NADPH--hemoprotein reductase] + H2O + H(+); all-trans-retinoate + reduced [NADPH--hemoprotein reductase] + O2 = all-trans-4-hydroxyretinoate + oxidized [NADPH--hemoprotein reductase] + H2O + H(+)
- Cytochrome P450 2C8 (EC 1.14.14.1), 1 protein: an organic molecule + reduced [NADPH--hemoprotein reductase] + O2 = an alcohol + oxidized [NADPH--hemoprotein reductase] + H2O + H(+); (5Z,8Z,11Z,14Z)-eicosatetraenoate + reduced [NADPH--hemoprotein reductase] + O2 = (11R,12S)-epoxy-(5Z,8Z,14Z)-eicosatrienoate + oxidized [NADPH--hemoprotein reductase] + H2O + H(+); (5Z,8Z,11Z,14Z)-eicosatetraenoate + reduced [NADPH--hemoprotein reductase] + O2 = (11S,12R)-epoxy-(5Z,8Z,14Z)-eicosatrienoate + oxidized [NADPH--hemoprotein reductase] + H2O + H(+); (5Z,8Z,11Z,14Z)-eicosatetraenoate + reduced [NADPH--hemoprotein reductase] + O2 = (14R,15S)-epoxy-(5Z,8Z,11Z)-eicosatrienoate + oxidized [NADPH--hemoprotein reductase] + H2O + H(+); (5Z,8Z,11Z,14Z)-eicosatetraenoate + reduced [NADPH--hemoprotein reductase] + O2 = (14S,15R)-epoxy-(5Z,8Z,11Z)-eicosatrienoate + oxidized [NADPH--hemoprotein reductase] + H2O + H(+); (5Z,8Z,11Z,14Z,17Z)-eicosapentaenoate + reduced [NADPH--hemoprotein reductase] + O2 = 11,12-epoxy-(5Z,8Z,14Z,17Z)-eicosatetraenoate + oxidized [NADPH--hemoprotein reductase] + H2O + H(+); (5Z,8Z,11Z,14Z,17Z)-eicosapentaenoate + reduced [NADPH--hemoprotein reductase] + O2 = 14,15-epoxy-(5Z,8Z,11Z,17Z)-eicosatetraenoate + oxidized [NADPH--hemoprotein reductase] + H2O + H(+); (5Z,8Z,11Z,14Z,17Z)-eicosapentaenoate + reduced [NADPH--hemoprotein reductase] + O2 = (17R,18S)-epoxy-(5Z,8Z,11Z,14Z)-eicosatetraenoate + oxidized [NADPH--hemoprotein reductase] + H2O + H(+); (5Z,8Z,11Z,14Z,17Z)-eicosapentaenoate + reduced [NADPH--hemoprotein reductase] + O2 = (17S,18R)-epoxy-(5Z,8Z,11Z,14Z)-eicosatetraenoate + oxidized [NADPH--hemoprotein reductase] + H2O + H(+); (4Z,7Z,10Z,13Z,16Z,19Z)-docosahexaenoate + reduced [NADPH--hemoprotein reductase] + O2 = (19R,20S)-epoxy-(4Z,7Z,10Z,13Z,16Z)-docosapentaenoate + oxidized [NADPH--hemoprotein reductase] + H2O + H(+); (4Z,7Z,10Z,13Z,16Z,19Z)-docosahexaenoate + reduced [NADPH--hemoprotein reductase] + O2 = (19S,20R)-epoxy-(4Z,7Z,10Z,13Z,16Z)-docosapentaenoate + oxidized [NADPH--hemoprotein reductase] + H2O + H(+); all-trans-retinoate + reduced [NADPH--hemoprotein reductase] + O2 = all-trans-4-hydroxyretinoate + oxidized [NADPH--hemoprotein reductase] + H2O + H(+); 17beta-estradiol + reduced [NADPH--hemoprotein reductase] + O2 = 16alpha,17beta-estriol + oxidized [NADPH--hemoprotein reductase] + H2O + H(+); estrone + reduced [NADPH--hemoprotein reductase] + O2 = 16alpha-hydroxyestrone + oxidized [NADPH--hemoprotein reductase] + H2O + H(+)
- Cytochrome P450 3A4 (EC 1.14.14.1, 1.14.14.56, 1.14.14.73, 1.14.14.55), 1 protein: an organic molecule + reduced [NADPH--hemoprotein reductase] + O2 = an alcohol + oxidized [NADPH--hemoprotein reductase] + H2O + H(+); 17beta-estradiol + reduced [NADPH--hemoprotein reductase] + O2 = 2-hydroxy-17beta-estradiol + oxidized [NADPH--hemoprotein reductase] + H2O + H(+); 17beta-estradiol + reduced [NADPH--hemoprotein reductase] + O2 = 4-hydroxy-17beta-estradiol + oxidized [NADPH--hemoprotein reductase] + H2O + H(+); 17beta-estradiol + reduced [NADPH--hemoprotein reductase] + O2 = 16alpha,17beta-estriol + oxidized [NADPH--hemoprotein reductase] + H2O + H(+); 17beta-estradiol + reduced [NADPH--hemoprotein reductase] + O2 = 16beta,17beta-estriol + oxidized [NADPH--hemoprotein reductase] + H2O + H(+); estrone + reduced [NADPH--hemoprotein reductase] + O2 = 2-hydroxyestrone + oxidized [NADPH--hemoprotein reductase] + H2O + H(+); estrone + reduced [NADPH--hemoprotein reductase] + O2 = 4-hydroxyestrone + oxidized [NADPH--hemoprotein reductase] + H2O + H(+); estrone + reduced [NADPH--hemoprotein reductase] + O2 = 16alpha-hydroxyestrone + oxidized [NADPH--hemoprotein reductase] + H2O + H(+); testosterone + reduced [NADPH--hemoprotein reductase] + O2 = 1beta-hydroxytestosterone + oxidized [NADPH--hemoprotein reductase] + H2O + H(+); testosterone + reduced [NADPH--hemoprotein reductase] + O2 = 2beta-hydroxytestosterone + oxidized [NADPH--hemoprotein reductase] + H2O + H(+); testosterone + reduced [NADPH--hemoprotein reductase] + O2 = 6beta,17beta-dihydroxyandrost-4-en-3-one + oxidized [NADPH--hemoprotein reductase] + H2O + H(+); testosterone + reduced [NADPH--hemoprotein reductase] + O2 = 11beta,17beta-dihydroxyandrost-4-ene-3-one + oxidized [NADPH--hemoprotein reductase] + H2O + H(+); 17beta-hydroxy-5alpha-androstan-3-one + reduced [NADPH--hemoprotein reductase] + O2 = 17beta,18-dihydroxy-3-oxo-5alpha-androstanone + oxidized [NADPH--hemoprotein reductase] + H2O + H(+); 17beta-hydroxy-5alpha-androstan-3-one + reduced [NADPH--hemoprotein reductase] + O2 = 17beta,19-dihydroxy-3-oxo-5alpha-androstanone + oxidized [NADPH--hemoprotein reductase] + H2O + H(+); androst-4-ene-3,17-dione + reduced [NADPH--hemoprotein reductase] + O2 = 6beta-hydroxyandrost-4-ene-3,17-dione + oxidized [NADPH--hemoprotein reductase] + H2O + H(+); progesterone + reduced [NADPH--hemoprotein reductase] + O2 = 6beta-hydroxyprogesterone + oxidized [NADPH--hemoprotein reductase] + H2O + H(+); progesterone + reduced [NADPH--hemoprotein reductase] + O2 = 16alpha-hydroxyprogesterone + oxidized [NADPH--hemoprotein reductase] + H2O + H(+); cortisone + reduced [NADPH--hemoprotein reductase] + O2 = 6beta-hydroxycortisone + oxidized [NADPH--hemoprotein reductase] + H2O + H(+); cortisol + reduced [NADPH--hemoprotein reductase] + O2 = 6beta-hydroxycortisol + oxidized [NADPH--hemoprotein reductase] + H2O + H(+); cholesterol + reduced [NADPH--hemoprotein reductase] + O2 = 25-hydroxycholesterol + oxidized [NADPH--hemoprotein reductase] + H2O + H(+); cholesterol + reduced [NADPH--hemoprotein reductase] + O2 = 4beta-hydroxycholesterol + oxidized [NADPH--hemoprotein reductase] + H2O + H(+); cholesterol + reduced [NADPH--hemoprotein reductase] + O2 = (22R)-hydroxycholesterol + oxidized [NADPH--hemoprotein reductase] + H2O + H(+); cholesterol + reduced [NADPH--hemoprotein reductase] + O2 = (24R)-hydroxycholesterol + oxidized [NADPH--hemoprotein reductase] + H2O + H(+); cholesterol + reduced [NADPH--hemoprotein reductase] + O2 = 26-hydroxycholesterol + oxidized [NADPH--hemoprotein reductase] + H2O + H(+); (9Z,12Z)-octadecadienoate + reduced [NADPH--hemoprotein reductase] + O2 = 11-hydroxy-(9Z,12Z)-octadecadienoate + oxidized [NADPH--hemoprotein reductase] + H2O + H(+); (5Z,8Z,11Z,14Z)-eicosatetraenoate + reduced [NADPH--hemoprotein reductase] + O2 = 7-hydroxy-(5Z,8Z,11Z,14Z)-eicosatetraenoate + oxidized [NADPH--hemoprotein reductase] + H2O + H(+); (5Z,8Z,11Z,14Z)-eicosatetraenoate + reduced [NADPH--hemoprotein reductase] + O2 = 10-hydroxy-(5Z,8Z,11Z,14Z)-eicosatetraenoate + oxidized [NADPH--hemoprotein reductase] + H2O + H(+); (5Z,8Z,11Z,14Z)-eicosatetraenoate + reduced [NADPH--hemoprotein reductase] + O2 = 13-hydroxy-(5Z,8Z,11Z,14Z)-eicosatetraenoate + oxidized [NADPH--hemoprotein reductase] + H2O + H(+); (5Z,8Z,11Z,14Z)-eicosatetraenoate + reduced [NADPH--hemoprotein reductase] + O2 = (14R,15S)-epoxy-(5Z,8Z,11Z)-eicosatrienoate + oxidized [NADPH--hemoprotein reductase] + H2O + H(+); (5Z,8Z,11Z,14Z)-eicosatetraenoate + reduced [NADPH--hemoprotein reductase] + O2 = (14S,15R)-epoxy-(5Z,8Z,11Z)-eicosatrienoate + oxidized [NADPH--hemoprotein reductase] + H2O + H(+); (5Z,8Z,11Z,14Z,17Z)-eicosapentaenoate + reduced [NADPH--hemoprotein reductase] + O2 = (17R,18S)-epoxy-(5Z,8Z,11Z,14Z)-eicosatetraenoate + oxidized [NADPH--hemoprotein reductase] + H2O + H(+); (4Z,7Z,10Z,13Z,16Z,19Z)-docosahexaenoate + reduced [NADPH--hemoprotein reductase] + O2 = (19R,20S)-epoxy-(4Z,7Z,10Z,13Z,16Z)-docosapentaenoate + oxidized [NADPH--hemoprotein reductase] + H2O + H(+); (4Z,7Z,10Z,13Z,16Z,19Z)-docosahexaenoate + reduced [NADPH--hemoprotein reductase] + O2 = (19S,20R)-epoxy-(4Z,7Z,10Z,13Z,16Z)-docosapentaenoate + oxidized [NADPH--hemoprotein reductase] + H2O + H(+); N-(5Z,8Z,11Z,14Z-eicosatetraenoyl)-ethanolamine + reduced [NADPH--hemoprotein reductase] + O2 = N-(8,9-epoxy-5Z,11Z,14Z-eicosatrienoyl)-ethanolamine + oxidized [NADPH--hemoprotein reductase] + H2O + H(+); N-(5Z,8Z,11Z,14Z-eicosatetraenoyl)-ethanolamine + reduced [NADPH--hemoprotein reductase] + O2 = N-(11,12-epoxy-5Z,8Z,14Z-eicosatrienoyl)-ethanolamine + oxidized [NADPH--hemoprotein reductase] + H2O + H(+); N-(5Z,8Z,11Z,14Z-eicosatetraenoyl)-ethanolamine + reduced [NADPH--hemoprotein reductase] + O2 = N-(14,15-epoxy-5Z,8Z,11Z-eicosatrienoyl)-ethanolamine + oxidized [NADPH--hemoprotein reductase] + H2O + H(+); all-trans-retinol + reduced [NADPH--hemoprotein reductase] + O2 = all-trans-retinal + oxidized [NADPH--hemoprotein reductase] + 2 H2O + H(+); all-trans-retinoate + reduced [NADPH--hemoprotein reductase] + O2 = all-trans-4-hydroxyretinoate + oxidized [NADPH--hemoprotein reductase] + H2O + H(+); quinine + reduced [NADPH--hemoprotein reductase] + O2 = 3-hydroxyquinine + oxidized [NADPH--hemoprotein reductase] + H2O + H(+); fenbendazole + reduced [NADPH--hemoprotein reductase] + O2 = fenbendazole S-oxide + oxidized [NADPH--hemoprotein reductase] + H2O + H(+); albendazole + reduced [NADPH--hemoprotein reductase] + O2 = albendazole S-oxide + oxidized [NADPH--hemoprotein reductase] + H2O + H(+); 1,8-cineole + reduced [NADPH--hemoprotein reductase] + O2 = 2-exo-hydroxy-1,8-cineole + oxidized [NADPH--hemoprotein reductase] + H2O + H(+); 1,4-cineole + reduced [NADPH--hemoprotein reductase] + O2 = 2-exo-hydroxy-1,4-cineole + oxidized [NADPH--hemoprotein reductase] + H2O + H(+)
- Cytochrome P450 3A5 (EC 1.14.14.1), 1 protein: an organic molecule + reduced [NADPH--hemoprotein reductase] + O2 = an alcohol + oxidized [NADPH--hemoprotein reductase] + H2O + H(+); 17beta-estradiol + reduced [NADPH--hemoprotein reductase] + O2 = 2-hydroxy-17beta-estradiol + oxidized [NADPH--hemoprotein reductase] + H2O + H(+); 17beta-estradiol + reduced [NADPH--hemoprotein reductase] + O2 = 4-hydroxy-17beta-estradiol + oxidized [NADPH--hemoprotein reductase] + H2O + H(+); estrone + reduced [NADPH--hemoprotein reductase] + O2 = 2-hydroxyestrone + oxidized [NADPH--hemoprotein reductase] + H2O + H(+); estrone + reduced [NADPH--hemoprotein reductase] + O2 = 4-hydroxyestrone + oxidized [NADPH--hemoprotein reductase] + H2O + H(+); testosterone + reduced [NADPH--hemoprotein reductase] + O2 = 6beta,17beta-dihydroxyandrost-4-en-3-one + oxidized [NADPH--hemoprotein reductase] + H2O + H(+); androst-4-ene-3,17-dione + reduced [NADPH--hemoprotein reductase] + O2 = 6beta-hydroxyandrost-4-ene-3,17-dione + oxidized [NADPH--hemoprotein reductase] + H2O + H(+); progesterone + reduced [NADPH--hemoprotein reductase] + O2 = 6beta-hydroxyprogesterone + oxidized [NADPH--hemoprotein reductase] + H2O + H(+); all-trans-retinol + reduced [NADPH--hemoprotein reductase] + O2 = all-trans-retinal + oxidized [NADPH--hemoprotein reductase] + 2 H2O + H(+); all-trans-retinoate + reduced [NADPH--hemoprotein reductase] + O2 = all-trans-4-hydroxyretinoate + oxidized [NADPH--hemoprotein reductase] + H2O + H(+)
- Cytochrome P450 3A7 (EC 1.14.14.1), 1 protein: an organic molecule + reduced [NADPH--hemoprotein reductase] + O2 = an alcohol + oxidized [NADPH--hemoprotein reductase] + H2O + H(+); 3beta-hydroxyandrost-5-en-17-one + reduced [NADPH--hemoprotein reductase] + O2 = 3beta,16alpha-dihydroxy-androst-5-en-17-one + oxidized [NADPH--hemoprotein reductase] + H2O + H(+); dehydroepiandrosterone 3-sulfate + reduced [NADPH--hemoprotein reductase] + O2 = 16alpha-hydroxydehydroepiandrosterone 3-sulfate + oxidized [NADPH--hemoprotein reductase] + H2O + H(+); testosterone + reduced [NADPH--hemoprotein reductase] + O2 = 6beta,17beta-dihydroxyandrost-4-en-3-one + oxidized [NADPH--hemoprotein reductase] + H2O + H(+); estrone + reduced [NADPH--hemoprotein reductase] + O2 = 2-hydroxyestrone + oxidized [NADPH--hemoprotein reductase] + H2O + H(+); estrone + reduced [NADPH--hemoprotein reductase] + O2 = 4-hydroxyestrone + oxidized [NADPH--hemoprotein reductase] + H2O + H(+); estrone + reduced [NADPH--hemoprotein reductase] + O2 = 16alpha-hydroxyestrone + oxidized [NADPH--hemoprotein reductase] + H2O + H(+); 17beta-estradiol + reduced [NADPH--hemoprotein reductase] + O2 = 2-hydroxy-17beta-estradiol + oxidized [NADPH--hemoprotein reductase] + H2O + H(+); 17beta-estradiol + reduced [NADPH--hemoprotein reductase] + O2 = 6beta-hydroxyestradiol-17beta + oxidized [NADPH--hemoprotein reductase] + H2O + H(+); all-trans-retinoate + reduced [NADPH--hemoprotein reductase] + O2 = all-trans-4-hydroxyretinoate + oxidized [NADPH--hemoprotein reductase] + H2O + H(+); all-trans-retinoate + reduced [NADPH--hemoprotein reductase] + O2 = all-trans-18-hydroxyretinoate + oxidized [NADPH--hemoprotein reductase] + H2O + H(+)
- Cytochrome P450 2J4 (EC 1.14.14.1), 1 protein: an organic molecule + reduced [NADPH--hemoprotein reductase] + O2 = an alcohol + oxidized [NADPH--hemoprotein reductase] + H2O + H(+); (5Z,8Z,11Z,14Z)-eicosatetraenoate + reduced [NADPH--hemoprotein reductase] + O2 = 19-hydroxy-(5Z,8Z,11Z,14Z)-eicosatetraenoate + oxidized [NADPH--hemoprotein reductase] + H2O + H(+); all-trans-retinal + reduced [NADPH--hemoprotein reductase] + O2 = all-trans-retinoate + oxidized [NADPH--hemoprotein reductase] + H2O + 2 H(+); 9-cis-retinal + reduced [NADPH--hemoprotein reductase] + O2 = 9-cis-retinoate + oxidized [NADPH--hemoprotein reductase] + H2O + 2 H(+)
- Carotenoid isomerooxygenase (EC 1.13.11.65), 1 protein: all-trans-zeaxanthin + O2 = (3R)-11-cis-3-hydroxyretinal + (3R)-all-trans-3-hydroxyretinal

Pathway: retinol metabolism (cofactor metabolism).
